Class: catalytic receptor

Members:
- Fc fragment of IgE receptor Ia: FCER1A (Fc epsilon receptor Ia)
- membrane spanning 4-domains A2: MS4A2 (membrane spanning 4-domains A2)
- Fc fragment of IgE receptor Ig: FCER1G (Fc epsilon receptor Ig)
- Fc fragment of IgE receptor II: FCER2 (Fc epsilon receptor II)

Target family: Fc epsilon receptors